Organism: Aspergillus sp. FM242
Core enzymes: NRPS, PT (DMATS), PT (DMATS)

Genes, in cluster order
- notD (QKG86301.1; 617 aa, -): FAD-linked oxidoreductase NotD
- notC (QKG86302.1; 428 aa, -): DMATS-type prenyltransferase NotC
- notB (QKG86303.1; 453 aa, -): FAD-dependent monooxygenase NotB
- notA (QKG86304.1; 341 aa, +): short-chain dehydrogenase/reductase NotA
- orf1' (QKG86305.1; 386 aa, +): capsule polysaccharide biosynthesis protein Orf1'
- notE (QKG86306.1; 2252 aa, +): nonribosomal peptide synthetase NotE
- notF (QKG86307.1; 451 aa, -): DMATS-type prenyltransferase NotF
- notG (QKG86308.1; 537 aa, -): cytochrome P450 monooxygenase NotG
- notH (QKG86309.1; 500 aa, +): cytochrome P450 monooxygenase NotH
- notI (QKG86310.1; 435 aa, +): FAD-dependent monooxygenase NotI
- notJ (QKG86311.1; 369 aa, -): hypothetical protein NotJ

References: PMID 32433885, doi:10.1021/acs.orglett.0c01411

The cluster makes (-)-notoamide A (FunBGCs FBGC00359).